subtilisin
EC 3.4.21.62
Class: Hydrolases > Acting on peptide bonds (peptidases) > Serine endopeptidases
Also called: alcalase; alcalase 0.6L; alcalase 2.5L; ALK-enzyme; bacillopeptidase A; bacillopeptidase B; Bacillus subtilis alkaline proteinase bioprase; bioprase AL 15; bioprase APL 30; colistinase; (see also comments); subtilisin J; subtilisin S41; subtilisin Sendai; subtilisin GX; subtilisin E; subtilisin BL; genenase I; esperase; maxatase; thermoase PC 10; protease XXVII; thermoase; superase; subtilisin DY; subtilopeptidase; SP 266; savinase 8.0L; savinase 4.0T; kazusase; protease VIII; opticlean; Bacillus subtilis alkaline proteinase; protin A 3L; savinase; savinase 16.0L; savinase 32.0 L EX; orientase 10B; protease S

[Reaction]
  Hydrolysis of proteins with broad specificity for peptide bonds, and a preference for a large uncharged residue in P1. Hydrolyses peptide amides

[Comment]
  Subtilisin is a serine endopeptidase, type example of peptidase family S8. It contains no cysteine residues (although these are found in homologous enzymes). Species variants include subtilisin BPN' (also subtilisin B, subtilopeptidase B, subtilopeptidase C, Nagarse, Nagarse proteinase, subtilisin Novo, bacterial proteinase Novo) and subtilisin Carlsberg (subtilisin A, subtilopeptidase A, alcalase Novo). Similar enzymes are produced by various Bacillus subtilis strains and other Bacillus species [1,3]

[Orthologs]
  subtilisin (aprE, K01342)

[History]
  EC 3.4.21.62 created 1992 (EC 3.4.21.14 created 1961 as EC 3.4.4.16, transferred 1972 to EC 3.4.21.14, modified 1986, part incorporated 1992)

[References]
  Ottesen et al. The subtilisins. Methods Enzymol 19:199-215 (1970)
  Markland et al. Subtilisins: primary structure, chemical and physical properties. In: Boyer, P.D. (Ed.), The Enzymes, 3rd ed., vol. 3, Academic Press, New York, 1971, p. 561-608.
  Tang H. [The use of single-dose total body irradiation before bone marrow transplantation in treatment of leukemia] Zhonghua Fang She Xue Za Zhi 16:296-300 (1982) PMID:6221910
  Nedkov P et al. Determination of the complete amino-acid sequence of subtilisin DY and its comparison with the primary structures of the subtilisins BPN', Carlsberg and amylosacchariticus. Biol Chem Hoppe Seyler 366:421-30 (1985) PMID:3927935
  Ikemura H et al. Requirement of pro-sequence for the production of active subtilisin E in Escherichia coli. J Biol Chem 262:7859-64 (1987) PMID:3108260
  Polgar and L. Structure and function of serine proteases. In: Neuberger, A. and Brocklehurst, K. (Eds.), New Comprehensive Biochemistry: Hydrolytic Enzymes, vol. 16, Elsevier, Amsterdam, 1987, p. 159-200.
